# Malignant pleural effusions
Organism: Homo sapiens
Source: Exocarta, tissue

Members (34):
ACTB, AKAP9, ALB, BTG1, C1QB, C1QC, C4A, CD81, CFH, CLASP1, CLIP2, FGB, FGG, GNB5, HLA-C, HLA-DRA, HLA-E, HLA-G, HSP90AA1, IGHG1, IGHM, MYH8, NEB, PKN2, PMEL, PTX3, RPLP0, SERPINF1, SFI1, SMC3, SNX25, THBS2, TYRP1, ZNF571